MNXR156405: 6-epi-pravastatin exit into portal blood

Reaction: 6-epipravastatin (MNXM1091998) [side 1] = 6-epipravastatin (MNXM1091998) [side 2]
Mass and charge balanced. Transport between compartments.
Compounds:
- 6-epipravastatin (MNXM1091998; biggM:6epvs)

The same reaction in each source database:
- BiGG 6EPVStep (6-epi-pravastatin exit into portal blood): 6-epipravastatin [extracellular] = 6-epipravastatin [cytosol]
- BiGG EX_6epvs_e (Exchange reaction for 6-epi-pravastatin in portal blood): 6-epipravastatin [model boundary] = 6-epipravastatin [extracellular]
